Reaction: H(+) (MNXM1) + sulfate (MNXM58) + cholesterol (MNXM726122) = cholesterol sulfate (MNXM91512) + H2O (WATER)
Mass and charge balanced.

The same reaction in each source database:
- BiGG: H+ + Sulfate + Chsterol c = H2O H2O + Cholesterol sulfate
- BiGG: H+ + Chsterol c + Sulfate = H2O H2O + Cholesterol sulfate
- KEGG: Cholesterol + Sulfate <=> Cholesterol sulfate + H2O
- ModelSEED: Sulfate + H+ + Cholesterol = H2O + Cholesterol sulfate
- VMH: Water + cholesterol sulfate => h + cholesterol + sulfate
- VMH: Water + cholesterol sulfate => h + sulfate + cholesterol

Names: Steryl-sulfatase; cholesterol-sulfate sulfohydrolase; steryl-sulfate sulfohydrolase; Cholesterol-sulfate sulfohydrolase; R08941; Steryl-sulfate sulfohydrolase; steryl-sulfatase
EC numbers: 3.1.6.2 (steryl-sulfatase)
Source identifiers: BiGG STS3, BiGG STS3r, KEGG R08941, ModelSEED rxn14180, VMH RE1100C, VMH RE1100G, VMH RE1100L, VMH RE1100R
MetaNetX MNXR104607
